Organism: Homo sapiens

Regulation collected from pathway and interaction resources:
1. FOXP3 (Forkhead box protein P3) regulates transcription of [this gene product] [HTRIdb; PMID 20554955]
2. MYC (Myc proto-oncogene protein) induces transcription of [this gene product] [DoRothEA-A, HTRI, HTRIdb, RegNetwork, TRED, DoRothEA confidence A; PMID 12747840]
3. Binding partners, no direction known: ATP6V1E1 [HPRD, SPIKE; PMID 14667819, 17145710]; ATP6V1E2 [HuRI, IntAct; PMID 32296183]

Intercellular roles and location: intracellular, receptor

Target: ATP6V1G2
Identifier: O95670
Protein name: V-type proton ATPase subunit G 2